Relations of Homo sapiens PRH2 in Comparative Toxicogenomics Database, through Pathway Commons
Gene-to-gene relations here were derived automatically, often by joining two papers through a shared chemical. They need not mean that one gene acts on the other.

PRH2 is affected by CGP 52608 [PMID 28238834]; acetylsalicylic acid [PMID 11906190]; aflatoxin B1 [PMID 27153756]; valproic acid [PMID 29154799].
PRH2 is in a complex with RORA.